Organism: Mus musculus

Receptors in cell-cell communication lists:
- Gpr31b: listed by MEBOCOST; metabolite receptor; PMID 32918516
- Ltb4r2 (Leukotriene B4 receptor 2): listed by MEBOCOST; metabolite receptor

Ligand: 12-HETE